16-Oxo-palmitate (cpd20867) in ModelSEED biochemistry

formula C16H29O3, charge -1, mass 270.0; SMILES O=CCCCCCCCCCCCCCCC(=O)[O-]; InChIKey NKVUEIHJDGURIA-UHFFFAOYSA-M

Synonyms: 16-oxo-hexadecanoate; 16-oxohexadecanoate; 16-oxohexadecanoic acid(1-)

KEGG C19614; MetaCyc CPD-10512; ChEBI 144068

Formed in:
- 16-Hydroxypalmitate => 2 H+ + 16-Oxo-palmitate (rxn16286, EC 1.1.-.-)
- NADP + 16-Hydroxypalmitate <=> NADPH + H+ + 16-Oxo-palmitate (rxn25847, EC 1.1.1.-)
- O2 + 16-Hydroxypalmitate => H2O2 + 16-Oxo-palmitate (rxn37246)
- NAD + 16-Hydroxypalmitate <=> NADH + H+ + 16-Oxo-palmitate (rxn54971)
Consumed in:
- 16-Oxo-palmitate => Hexadecanedioate (rxn16295, EC 1.2.-.-)
- H2O + NADP + 16-Oxo-palmitate => NADPH + 2 H+ + Hexadecanedioate (rxn25848, EC 1.2.1.-)